Organism: Homo sapiens

Regulation collected from pathway and interaction resources:
1. Binding partners, no direction known: FYN [DOMINO, SPIKE; PMID 17474147]; NCK1 [DOMINO, SPIKE; PMID 17474147]

Intercellular roles and location: intracellular

Target: RP1L1
Identifier: Q8IWN7
Protein name: Retinitis pigmentosa 1-like 1 protein